Pathway: chorismate biosynthesis
Organism: Nitrosomonas eutropha (strain DSM 101675 / C91 / Nm57)

Class: Metabolic intermediate biosynthesis

Sub-pathway: chorismate from D-erythrose 4-phosphate and phosphoenolpyruvate
Step 2 of 7: 3-dehydroquinate synthase, gene aroB (Neut_0381), UniProt Q0AJ12, EC 4.2.3.4
  7-phospho-2-dehydro-3-deoxy-D-arabino-heptonate = 3-dehydroquinate + phosphate [RHEA:21968]
  Cofactors: Co(2+), Zn(2+), NAD(+)
  Location: Cytoplasm
  Evidence for the pathway: by sequence model
Step 3 of 7: 3-dehydroquinate dehydratase, gene aroQ (Neut_1901), UniProt Q0AEU9, EC 4.2.1.10
  3-dehydroquinate = 3-dehydroshikimate + H2O [RHEA:21096]
  Function: Catalyzes a trans-dehydration via an enolate intermediate.
  Evidence for the pathway: by sequence model
Step 4 of 7: Shikimate dehydrogenase (NADP(+)), gene aroE (Neut_0496), UniProt Q0AIP9, EC 1.1.1.25
  shikimate + NADP(+) = 3-dehydroshikimate + NADPH + H(+) [RHEA:17737]
  Evidence for the pathway: by sequence model
Step 6 of 7: 3-phosphoshikimate 1-carboxyvinyltransferase, gene aroA (Neut_0398), UniProt Q0AIZ5, EC 2.5.1.19
  3-phosphoshikimate + phosphoenolpyruvate => 5-O-(1-carboxyvinyl)-3-phosphoshikimate + phosphate [RHEA:21256]
  Location: Cytoplasm
  Evidence for the pathway: by sequence model
Step 7 of 7: Chorismate synthase, gene aroC (Neut_1957), UniProt Q0AEP5, EC 4.2.3.5
  5-O-(1-carboxyvinyl)-3-phosphoshikimate = chorismate + phosphate [RHEA:21020]
  Cofactors: FMNH2
  Function: Catalyzes the anti-1,4-elimination of the C-3 phosphate and the C-6 proR hydrogen from 5-enolpyruvylshikimate-3-phosphate (EPSP) to yield chorismate, which is the branch point compound that serves as the starting substrate for the three terminal pathways of aromatic amino acid biosynthesis. This reaction introduces a second double bond into the aromatic ring system.
  Evidence for the pathway: by sequence model
